MNXR196381: dTDP-L-4-epi-vancosamine:desvancosaminyl-vancomycin vancosaminyltransferase

Reaction: dTDP-beta-L-4-epi-vancosamine (MNXM11463) + Desvancosaminyl-vancomycin (MNXM1368153) = Chloroorienticin B (MNXM1371150) + dTDP (MNXM152) + H(+) (MNXM1)
Mass and charge balanced.
Compounds:
- dTDP-beta-L-4-epi-vancosamine (MNXM11463; chebi:75957), C17H28N3O13P2, charge -1, SMILES CC1=CN([C@H]2C[C@H](O)[C@@H](COP(=O)([O-])OP(=O)([O-])O[C@@H]3C[C@](C)([NH3+])[C@@H](O)[C@H](C)O3)O2)C(=O)NC1=O
- Desvancosaminyl-vancomycin (MNXM1368153; seedM:cpd31297), C59H62Cl2N8O22, charge 0, SMILES C[NH2+][C@H](CC(C)C)C(=O)N[C@H]1C(=O)N[C@@H](CC(N)=O)C(=O)N[C@H]2C(=O)N[C@H]3C(=O)N[C@H](C(=O)N[C@@H](C(=O)[O-])C4=CC(O)=CC(O)=C4C4=CC3=CC=C4O)[C@H](O)C3=CC=C(OC4=CC2=CC(=C4O[C@@H]2O[C@H](CO)[C@@H](O)[C@H](O)[C@H]2O)OC2=CC=C(C=C2Cl)[C@H]1O)C(Cl)=C3
- Chloroorienticin B (MNXM1371150; seedM:cpd31298), C66H76Cl2N9O24, charge 1, SMILES C[NH2+][C@H](CC(C)C)C(=O)N[C@H]1C(=O)N[C@@H](CC(N)=O)C(=O)N[C@H]2C(=O)N[C@H]3C(=O)N[C@H](C(=O)N[C@@H](C(=O)[O-])C4=CC(O)=CC(O)=C4C4=CC3=CC=C4O)[C@H](O[C@H]3C[C@](C)([NH3+])[C@@H](O)[C@H](C)O3)C3=CC=C(OC4=CC2=CC(=C4O[C@@H]2O[C@H](CO)[C@@H](O)[C@H](O)[C@H]2O)OC2=CC=C(C=C2Cl)[C@H]1O)C(Cl)=C3
- dTDP (MNXM152; chebi:58369), C10H13N2O11P2, charge -3, SMILES CC1=CN([C@H]2C[C@H](O)[C@@H](COP(=O)([O-])OP(=O)([O-])[O-])O2)C(=O)NC1=O
- H(+) (MNXM1; mnx:PROTON), H, charge 1, SMILES [H+]
EC numbers: 2.4.1.311 (dTDP-epi-vancosaminyltransferase)

The same reaction in each source database:
- ModelSEED rxn40349 (dTDP-L-4-epi-vancosamine:desvancosaminyl-vancomycin vancosaminyltransferase): dTDP-L-epivancosamine + Desvancosaminyl-vancomycin = dTDP + Chloroorienticin B
